EC 2.7.11.37: MAST-subfamily kinase

Reaction catalysed:
- L-seryl-[protein] + ATP = O-phospho-L-seryl-[protein] + ADP + H(+)
- L-threonyl-[protein] + ATP = O-phospho-L-threonyl-[protein] + ADP + H(+)
Other names: microtubule-associated serine/threonine-protein kinase
Comments:
- MAST (Microtubule Associated Serine/Threonine) kinases are eukaryotic-wide kinases with roles in microtubule function, PTEN regulation and a variety of neuronal functions.
- They are found in most eukaryotes, though lost from most fungi and ciliates.
- MAST kinases associate with their substrates via their PDZ domains.
- Substrates include EC 3.1.3.67 in human and nematodes, and Dlic (Dynein light intermediate chain) in Drosophila. The latter is phosphorylated on Ser(401).
Class: Transferases (EC 2.-.-.-) > Transferring phosphorus-containing groups (EC 2.7.-.-) > Protein-serine/threonine kinases (EC 2.7.11.-)
Rhea reactions: L-seryl-[protein] + ATP = O-phospho-L-seryl-[protein] + ADP + H(+) (RHEA:17989); L-threonyl-[protein] + ATP = O-phospho-L-threonyl-[protein] + ADP + H(+) (RHEA:46608)
